DYSF: pathway-derived functional interactions
Reactome functional interaction network. Organism: Homo sapiens.

- DYSF is functionally linked, without direction, to [same complex, shared input] ANXA1, ANXA2, ANXA6, CAV3, TRIM72.